Pathway: L-methionine biosynthesis via de novo pathway
Organism: Bifidobacterium longum (strain DJO10A)

Class: Amino-acid biosynthesis

Sub-pathway: L-methionine from L-homocysteine (MetE route)
Step 1 of 1: 5-methyltetrahydropteroyltriglutamate--homocysteine methyltransferase, gene metE (BLD_0538), UniProt B3DS65, EC 2.1.1.14
  5-methyltetrahydropteroyltri-L-glutamate + L-homocysteine = tetrahydropteroyltri-L-glutamate + L-methionine [RHEA:21196]
  Cofactors: Zn(2+)
  Function: Catalyzes the transfer of a methyl group from 5-methyltetrahydrofolate to homocysteine resulting in methionine formation.
  Evidence for the pathway: by sequence model
